Reaction: cis-aconitate (MNXM1092518) + H(+) (MNXM1) = CO2 (MNXM13) + itaconate (MNXM1747)
Mass and charge balanced.
Compounds:
- cis-aconitate (MNXM1092518; chebi:16383), C6H3O6, charge -3, SMILES O=C([O-])/C=C(/CC(=O)[O-])C(=O)[O-]
- H(+) (MNXM1; mnx:PROTON), H, charge 1, SMILES [H+]
- CO2 (MNXM13; chebi:16526), CO2, charge 0, SMILES O=C=O
- itaconate (MNXM1747; chebi:17240), C5H4O4, charge -2, SMILES C=C(CC(=O)[O-])C(=O)[O-]

The same reaction in each source database:
- KEGG: cis-Aconitate <=> Itaconate + CO2
- MetaCyc: cis-aconitate + H+ => itaconate + CO2
- Rhea: cis-aconitate + H(+) = itaconate + CO2
- ModelSEED: H+ + cis-Aconitate = CO2 + Itaconate

Names: cis-aconitate carboxy-lyase; cis-Aconitate carboxy-lyase; CAD; R02243; aconitate decarboxylase; cis-aconitate carboxy-lyase (itaconate-forming); cis-aconitic decarboxylase; cis-aconitate decarboxylase
EC numbers: 4.1.1.6 (cis-aconitate decarboxylase)
Source identifiers: KEGG R02243, MetaCyc ACONITATE-DECARBOXYLASE-RXN, Rhea 15253, ModelSEED rxn01605
MetaNetX MNXR107402
